ADP(3-) (Homo sapiens): relations recorded in HumanCyc
The pairs below are inferred automatically from reactions and complexes. Any citations are for those, not for the pair itself.

ADP(3-) is produced from (S)-NADPHX(4-); water [PMID 17662945].
ADP(3-) is used to produce 2-ammonio-2-deoxy-D-glucopyranose 6-phosphate(1-); D-glucopyranose 6-phosphate; adenosine 5'-monophosphate(2-) [PMID 211388, 2542324, 5484814, 6182143, 10215863, 10400613 and 8 more].
ADP(3-) reacts with 2-ammonio-2-deoxy-D-glucopyranose; D-glucopyranose.